4-O-dimethylallyl-L-tyrosine (cpd35212) in ModelSEED biochemistry

formula C14H19NO3, charge 0, mass 249.309; SMILES CC(C)=CCOc1ccc(C[C@H]([NH3+])C(=O)[O-])cc1; InChIKey DVPQPQUTSYCKEZ-ZDUSSCGKSA-N

Synonyms: (2S)-2-azaniumyl-3-{4-[(3-methylbut-2-en-1-yl)oxy]phenyl}propanoate; 4-O-prenyl-L-tyrosine; 4-O-prenyl-L-tyrosine zwitterion

MetaCyc CPD-16653; ChEBI 78314

Formed in:
- L-Tyrosine + DMAPP => PPi + 4-O-dimethylallyl-L-tyrosine (rxn42815, EC 2.5.1.122)
Consumed in:
- L-Serine + 4-O-dimethylallyl-L-tyrosine <=> 2 H2O + phomamide (rxn40678)